Pathway figure: Biotin synthesis pathway in E
Paper: Biotin Synthesis in Ralstonia eutropha H16 Utilizes Pimeloyl Coenzyme A and Can Be Regulated by the Amount of Acceptor Protein. Jessica Eggers, et al. Appl Environ Microbiol. 2020 Sep;86(18):e01512-20. PMC7480372, FIG 1

Caption: Biotin synthesis pathway in E. coli and B. subtilis. Question marks indicate unknown or undefined steps in the pathway. In E. coli, two molecules of acetyl-CoA are condensed to malonyl-CoA by acetyl-CoA carboxylase (1). To enable the entrance into the fatty acid biosynthesis (FAS) pathway that is catalyzed by FabH (2), BioC (3) adds a methyl-moiety to malonyl-CoA. After two cycles of elongation, BioH (4) removes the methyl moiety, and pimeloyl-ACP is formed. BioF (5) condenses l-alanine with pimeloyl-ACP to form 7-keto-8-amino pelargonic acid (KAPA). KAPA is converted to 7,8-diaminopelargonic acid by BioA (6), and BioD (7) forms the ureido ring by addition of CO2. In the last step, BioB (8) catalyzes the conversion of dethiobiotin (DTB) to biotin. In B. subtilis, biotin is synthesized from pimelate as a substrate and not directly from pimeloyl-ACP. The source of pimelate is still unknown. It is predicted that BioI (9) cleaves intermediates of the FAS to form pimeloyl-ACP. As BioF of B. subtilis cannot convert ACP ester, a thioesterase (10) cleaves pimeloyl-ACP to generate pimelate. Pimelate is then activated by BioW (11) with CoA to pimeloyl-CoA. BioF of B. subtilis (12) adds l-alanine to pimeloyl-CoA and KAPA is formed. The following steps for biotin synthesis are the same as in E. coli. Additional abbreviations: ACP, acyl carrier protein; CoA, coenzyme A; SAM, S-adenosyl-l-methionine; SAH, S-adenosyl-l-homocystein; AMTOB, S-adenosyl-2-oxo-4-thiomethylbutyrate; 5′-DOA, 5′-deoxyadenosine.
